Reaction: (S)-oxalosuccinate + NADP(+) = 2-oxoglutarate + CO2 + NADPH
Not balanced or not checked.
Compounds:
- (S)-oxalosuccinate (MNXM1093495; chebi:153066), C6H3O7, charge -3, SMILES O=C([O-])C[C@H](C(=O)[O-])C(=O)C(=O)[O-]
- NADP(+) (MNXM5; chebi:58349), C21H25N7O17P3, charge -3, SMILES NC(=O)C1=CC=C[N+]([C@@H]2O[C@H](COP(=O)([O-])OP(=O)([O-])OC[C@H]3O[C@@H](N4C=NC5=C4N=CN=C5N)[C@H](OP(=O)([O-])[O-])[C@@H]3O)[C@@H](O)[C@H]2O)=C1
- 2-oxoglutarate (MNXM1368744; chebi:16810), C5H4O5, charge -2, SMILES O=C([O-])CCC(=O)C(=O)[O-]
- CO2 (MNXM13; chebi:16526), CO2, charge 0, SMILES O=C=O
- NADPH (MNXM738702; chebi:57783), C21H26N7O17P3, charge -4, SMILES NC(=O)C1=CN([C@@H]2O[C@H](COP(=O)([O-])OP(=O)([O-])OC[C@H]3O[C@@H](N4C=NC5=C4N=CN=C5N)[C@H](OP(=O)([O-])[O-])[C@@H]3O)[C@@H](O)[C@H]2O)C=CC1

The same reaction in each source database:
- SABIO-RK: NADP+ + Oxalosuccinate = H+ + NADPH + CO2 + 2-Oxoglutarate
- ModelSEED: NADP + 2 H+ + Oxalosuccinate = NADPH + CO2 + 2-Oxoglutarate

Names: oxalosuccinate carboxy-lyase (2-oxoglutarate-forming); Oxalosuccinate:NADP+ oxidoreductase (decarboxylating); rxn1372_c; rxn1372_x; rxn1372_m; rxn1372_p; isocitrate dehydrogenase (NADP(+))
EC numbers: 1.1.1.42 (isocitrate dehydrogenase (NADP(+)))
Source identifiers: SABIO-RK 8407, ModelSEED rxn05794, ModelSEED rxn33794, ModelSEED rxn33795, ModelSEED rxn33798
MetaNetX MNXR133769
